RHEA:48192: (9E)-octadecenoyl-CoA + oxidized [electron-transfer flavoprotein] + H(+) = (2E,9E)-octadecadienoyl-CoA + reduced [electron-transfer flavoprotein]

Left side:
- (9E)-octadecenoyl-CoA [trans-9-octadecenoyl-CoA(4−)]: CHEBI:77537; formula C39H64N7O17P3S, charge -4; SMILES CCCCCCCC/C=C/CCCCCCCC(=O)SCCNC(=O)CCNC(=O)[C@H](O)C(C)(C)COP(=O)([O-])OP(=O)([O-])OC[C@H]1O[C@@H](n2cnc3c(N)ncnc32)[C@H](O)[C@@H]1OP(=O)([O-])[O-]
- oxidized [electron-transfer flavoprotein]: GENERIC:10685; reactive part FAD (CHEBI:57692)
- H(+) [hydron]: CHEBI:15378; formula H, charge 1; SMILES [H+]
Right side:
- (2E,9E)-octadecadienoyl-CoA [(2E,9E)-octadecadienoyl-CoA(4−)]: CHEBI:77552; formula C39H62N7O17P3S, charge -4; SMILES CCCCCCCC/C=C/CCCCC/C=C/C(=O)SCCNC(=O)CCNC(=O)[C@H](O)C(C)(C)COP(=O)([O-])OP(=O)([O-])OC[C@H]1O[C@@H](n2cnc3c(N)ncnc32)[C@H](O)[C@@H]1OP(=O)([O-])[O-]
- reduced [electron-transfer flavoprotein]: GENERIC:10686; reactive part FADH2 (CHEBI:58307)
Reaction SMILES (left to right): CCCCCCCC/C=C/CCCCCCCC(=O)SCCNC(=O)CCNC(=O)[C@H](O)C(C)(C)COP(=O)([O-])OP(=O)([O-])OC[C@H]1O[C@@H](N2C=NC3=C2N=CN=C3N)[C@H](O)[C@@H]1OP(=O)([O-])[O-].CC1=CC2=C(C=C1C)N(C[C@H](O)[C@H](O)[C@H](O)COP(=O)([O-])OP(=O)([O-])OC[C@H]1O[C@@H](N3C=NC4=C3N=CN=C4N)[C@H](O)[C@@H]1O)C1=NC(=O)[N-]C(=O)C1=N2.[H+]>>CCCCCCCC/C=C/CCCCC/C=C/C(=O)SCCNC(=O)CCNC(=O)[C@H](O)C(C)(C)COP(=O)([O-])OP(=O)([O-])OC[C@H]1O[C@@H](N2C=NC3=C2N=CN=C3N)[C@H](O)[C@@H]1OP(=O)([O-])[O-].CC1=CC2=C(C=C1C)N(C[C@H](O)[C@H](O)[C@H](O)COP(=O)([O-])OP(=O)([O-])OC[C@H]1O[C@@H](N3C=NC4=C3N=CN=C4N)[C@H](O)[C@@H]1O)C1=C(N2)C(=O)NC(=O)N1
Status: approved, chemically balanced.

Enzymes curated in Swiss-Prot (3 proteins, 3 organisms):
- Homo sapiens (Human): ACAD9, Complex I assembly factor ACAD9, mitochondrial (Q9H845; physiological direction left-to-right; experimental; PMID:16020546, PMID:24158852)
- Mus musculus (Mouse): Acad9, Complex I assembly factor ACAD9, mitochondrial (Q8JZN5; physiological direction left-to-right; by similarity)
- Rattus norvegicus (Rat): Acad9, Complex I assembly factor ACAD9, mitochondrial (B1WC61; physiological direction left-to-right; by similarity)

Literature: PMID:16020546
